NTN3 (Homo sapiens): relations recorded in Comparative Toxicogenomics Database

NTN3 is affected by 1-nitropyrene [PMID 19041380]; Copper [PMID 31162603]; benzo[a]pyrene [PMID 27901495]; bisphenol A [PMID 31601247]; chelator [PMID 31162603]; copper(II) sulfate [PMID 19549813]; fulvestrant [PMID 31601247]; propanal [PMID 26079696]; sunitinib [PMID 31533062]; valproic acid [PMID 29154799].